Cytochrome b-c1 complex subunit 10 (QCR10, YHR001W-A, UniProt P37299); also called Complex III subunit 10, Complex III subunit XI, Ubiquinol-cytochrome c reductase complex 8.5 kDa protein

Organism: Saccharomyces cerevisiae S288C
Location: Mitochondrion inner membrane
General function: Involved in aerobic respiration
Specific function: Component of the ubiquinol-cytochrome c reductase complex (complex III or cytochrome b-c1 complex), which is part of the mitochondrial respiratory chain that generates an electrochemical potential coupled to ATP synthesis. The complex couples electron transfer from ubiquinol to cytochrome c. QCR10 is required for stable association of the iron-sulfur protein with the complex

References:
PMID 8175712, PMID 8091229, PMID 1325905, PMID 14562106